# Gentisyl-CoA
KEGG compound C21081
Also called: 2,5-Dihydroxybenzoyl-CoA

[Properties]
Formula: C28H40N7O19P3S
Exact mass: 903.1313
Mol weight: 903.64

[Reactions]
2-Hydroxybenzoyl-CoA + NADH + H+ + Oxygen <=> Gentisyl-CoA + NAD+ + H2O (R11056, EC 1.14.13.209)

[Cross-references]
PubChem: 295369343
